Regulon: glmS regulon
Species: Clostridium sp. SS2/1
Database: RegPrecise 3
Biological process: Amino sugar metabolism
Effector: Glucosamine-6-phosphate
Regulator family: RF00234
Regulog: glmS - Clostridiaceae
Regulator type: RNA regulatory element
Size: 1 genes in 1 operons
Method: comparative genomics reconstruction; positions are relative to the first gene's start codon

Regulated operons:
- glmS. Element: ACAGAATTTAAGCGC... at -291 (score 80.2). Genes: glmS (CLOSS21_00892): Glucosamine--fructose-6-phosphate aminotransferase [isomerizing] (EC 2.6.1.16).
